Organism: Homo sapiens

Components:
KAT6B (Histone acetyltransferase KAT6B, UniProt Q8WYB5)
ING5 (Inhibitor of growth protein 5, UniProt Q8WYH8)
MEAF6 (Chromatin modification-related protein MEAF6, UniProt Q9HAF1)
BRPF3 (Bromodomain and PHD finger-containing protein 3, UniProt Q9ULD4)

Disease: A chromosomal aberration involving KAT6B may be a cause acute myeloid leukemias. (Translocation t(10;16)(q22;p13) with CREBBP).(EFO:1000068): A clonal (malignant) hematopoietic disorder with an acute onset, affecting the bone marrow and the peripheral blood. The malignant cells show minimal differentiation and are called blasts, either myeloid blasts (myeloblasts) or lymphoid blasts (lymphoblasts)..; Mutations affecting KAT6B cause the Ohdo syndrome, SBBYS variant (MONDO:0011365): A syndrome characterized by distinctive facial appearance with severe blepharophimosis, an immobile mask-like face, a bulbous nasal tip, and a small mouth with a thin upper lip. The condition presents in infancy with severe hypotonia and feeding problems. Associated skeletal problems include joint laxity, abnormally long thumbs and great toes, and dislocated or hypoplastic patellae. Structural cardiac defects are present in around 50% of cases, and dental anomalies, including small and pointed teeth, are common. Optic atrophy and conductive or sensorineural deafness are repeatedly reported. Many affected individuals have abnormalities of thyroid structure or function. SBBYSS is usually associated with severe mental retardation, delayed motor milestones, and significantly impaired speech.; Mutations affecting KAT6B cause the Genitopatellar syndrome (MONDO:0011640): A rare disorder consisting of microcephaly, severe psychomotor retardation, and characteristic coarse facial features, including broad nose and small or retracted chin, associated with congenital flexion contractures of the lower extremities, abnormal or missing patellae, and urogenital anomalies.
EC: 2.3.1.48
Reactome: R-HSA-3318490
hu.MAP: huMAP3_03602.1
Evidence: biological system reconstruction evidence based on inference from background scientific knowledge used in manual assertion (ECO:0005547)
References: PMID 16387653, PMID 18794358

Complex: MORF3 histone acetyltransferase complex
Complex Portal accession: CPX-740
Also called: KIAA1286:ING5:KAT6B:MEAF6 complex; BRPF3:ING5:KAT6B:CENP-28 complex; BRPF3:ING5:KAT6B:EAF6 complex; BRPF3:ING5:MORF:MEAF6 complex; BRPF3:ING5:MYST4:MEAF6 complex; BRPF3:ING5:MOZ2:MEAF6 complex; BRPF3:ING5:KIAA0383:MEAF6 complex; MORF HAT complex

Regulates chromatin modification and structure via histone acetylation. The MORF3 complex is a histone H4-specific acetyltransferase which acetylates free histones H3, H4, H2A and H2B and has been shown to control expression of HOX genes. The complex is a strong co-activator of the RUNX transcription factors, the master regulators of hematopoiesis and is required for the development and maintenance of hematopoietic stem cells.

Properties: The BRPF3 subunit acts as a scaffold protein for this complex. The ING5 subunit has a PHD-type zinc finger that mediates binding to histone H3 methylated at lysine 4 (H3K4me3), which appears to stimulate the activity of this complex. Histone acetylation by KAT6B increases the affinity of the MORF HAT complex for chromatin through binding of the BRPF3 bromodomain and KAT6B PHD12 to the acetyllysine modifications, thus creating a positive feedback loop, increasing acetylation of chromatin and up-regulating gene expression.

Gene Ontology: regulation of developmental process (GO:0050793); MOZ/MORF histone acetyltransferase complex (GO:0070776); regulation of transcription, DNA-templated (GO:0006355); nucleus (GO:0005634); regulation of hemopoiesis (GO:1903706)